HBS1L: innate immunity interactions
Curated in InnateDB. Organism: Homo sapiens.

- APP interacts with HBS1L (physical association). protein array, PMID 21832049
- Phosphorylation of HBS1L by SRPK1 (phosphorylation reaction; SRPK1 as enzyme, HBS1L as enzyme target). protein kinase assay, PMID 23602568